An enzyme

Reaction:
* S-adenosyl-L-methionine + calmodulin L-lysine = S-adenosyl-L-homocysteine + calmodulin N6-methyl-L-lysine

Reactions in KEGG:
* Protein lysine + S-Adenosyl-L-methionine <=> Protein N6-methyl-L-lysine + S-Adenosyl-L-homocysteine (R03875)
* S-Adenosyl-L-methionine + Protein N6-methyl-L-lysine <=> S-Adenosyl-L-homocysteine + Protein N6,N6-dimethyl-L-lysine (R04866)
* S-Adenosyl-L-methionine + Protein N6,N6-dimethyl-L-lysine <=> S-Adenosyl-L-homocysteine + Protein N6,N6,N6-trimethyl-L-lysine (R04867)
* S-Adenosyl-L-methionine + Calmodulin L-lysine <=> S-Adenosyl-L-homocysteine + Calmodulin N6-methyl-L-lysine (R04062)

Substrates:
* S-adenosyl-L-methionine; calmodulin L-lysine

Products:
* S-adenosyl-L-homocysteine; calmodulin N6-methyl-L-lysine

Pathways:
* Lysine degradation (map00310)
* Metabolic pathways (map01100)

This enzyme is calmodulin-lysine N-methyltransferase.
EC 2.1.1.60
Class: Transferases > Transferring one-carbon groups > Methyltransferases
Systematic name: S-adenosyl-L-methionine:calmodulin-L-lysine N6-methyltransferase
Also called: S-adenosylmethionine:calmodulin (lysine) N-methyltransferase; S-adenosyl-L-methionine:calmodulin-L-lysine 6-N-methyltransferase

Comment:
* One of a group of enzymes methylating proteins; see also the family of histone-lysine N-methyltransferases (previously EC 2.1.1.43) and EC 2.1.1.59 [cytochrome c]-lysine N-methyltransferase.

Orthologs:
* calmodulin-lysine N-methyltransferase (CAMKMT, K18826): human CAMKMT; Arabidopsis AT4G35987

History:
* EC 2.1.1.60 created 1982, modified 1983

References:
* Sitaramayya A et al. Enzymatic methylation of calmodulin in rat brain cytosol. J Biol Chem 255:8894-900 (1980) PMID:6773954
